Type: protein
Organism: Homo sapiens

Curated causal relations that act on it:
- STK38 (Serine/threonine-protein kinase 38) up-regulates the activity of [this protein] by phosphorylation at Ser307 (FTHKRTYsDEANQMR).
  Evidence (PMID 22445341; Mus musculus, brain): We identified 5 potential NDR1 substrates in the mouse brain and chose two for functional validation. We show that one NDR1 substrate is another kinase, AP-2 associated kinase-1 (AAK1) which regulates dendritic branching as a result of NDR1 phosphorylation. Another substrate is the Rab8 guanine nucleotide exchange factor (GEF) Rabin8 (a Sec2p homolog) which we find is involved in spine synapse formation.

Regulated entity: RAB11FIP5
Identifier: Q9BXF6
Protein name: Rab11 family-interacting protein 5